A lipid-related gene of Mus musculus (LIPID MAPS Proteome Database).

EC Number: 2.7.1.107
Catalytic Activity: ATP + 1,2-diacyl-sn-glycerol = ADP + 1,2- diacyl-sn-glycerol 3-phosphate.
Enzyme Regulation: Stimulated by phosphatidylserine. {ECO:0000250}.
Function: Exhibits high phosphorylation activity for long-chain diacylglycerols. {ECO:0000250}.
Similarity: Belongs to the eukaryotic diacylglycerol kinase family. {ECO:0000305}.
Similarity: Contains 1 DAGKc domain. {ECO:0000255 PROSITE- ProRule:PRU00783}.
Similarity: Contains 2 EF-hand domains. {ECO:0000255 PROSITE- ProRule:PRU00448}.
Similarity: Contains 2 phorbol-ester/DAG-type zinc fingers. {ECO:0000255 PROSITE-ProRule:PRU00226}.
Subcellular Location: Cytoplasm {ECO:0000250}.
KEGG pathways: Glycerolipid metabolism; Glycerophospholipid metabolism; Metabolic pathways; Phosphatidylinositol signaling system
GO function: ATP binding (IEA); calcium ion binding (IEA); diacylglycerol kinase activity (IDA); NAD+ kinase activity (IEA)
GO process: intracellular signal transduction (IEA); protein kinase C-activating G-protein coupled receptor signaling pathway (IEA)
GO component: cytoplasm (IEA); plasma membrane (IDA)
Domains: ATP-NAD kinase-like domain; Diacylglycerol kinase type I, N-terminal; Diacylglycerol kinase, accessory domain; Diacylglycerol kinase, catalytic domain; EF-Hand 1, calcium-binding site; EF-hand domain; EF-hand domain pair; Protein kinase C-like, phorbol ester/diacylglycerol-binding domain

Together, these records describe Dgkb, diacylglycerol kinase, beta (Mus musculus).